puag-haad
Homo sapiens, Comparative Toxicogenomics Database, MeSH C034912

Puag-haad results in increased expression of mRNA:
- CDX2, CLDN1, MAPK1, MAPK14, MAPK3, MAPK8, OCLN, PRKCD, PRKCE, PRKCQ, TJP1 (PMID 28780155)
- GALNT1, MUC2, NADSYN1, NAMPT, NAPRT, NMNAT1, NMRK1 (PMID 29935245)
- CPT1A, PPARA (PMID 29702089)
- GSTA2 (PMID 26102008)

Puag-haad results in increased expression of protein:
- CDX2, CLDN1, OCLN, TJP1 (PMID 28780155)
- MUC2, NAPRT, NMNAT1, NMRK1 (PMID 29935245)
- GCLC, HMOX1 (PMID 26102008)
- CYP1A1 (PMID 31004704)

Puag-haad results in increased phosphorylation of protein:
- ACACA, STK11 (PMID 29702089)
- MAPK1, MAPK3 (PMID 26102008)

Puag-haad results in decreased phosphorylation of protein:
- MAPK1, MAPK3, PRKCA (PMID 39171862)

Puag-haad results in decreased expression of mRNA:
- MMP1, SP1 (PMID 39171862)
- QPRT (PMID 29935245)

Puag-haad results in decreased activity of protein:
- CYP1A2, CYP2C8 (PMID 30394306)

Puag-haad results in decreased expression of protein:
- MMP1, SP1 (PMID 39171862)

Puag-haad results in increased activity of protein:
- AHR (PMID 28279696)

Interactions in context:
- 2-methyl-2H-pyrazole-3-carboxylic acid (2-methyl-4-o-tolylazophenyl)amide inhibits the reaction [puag-haad results in increased activity of AHR protein] (PMID 31004704)
- puag-haad inhibits the reaction [Tetrachlorodibenzodioxin results in increased activity of AHR protein] (PMID 28279696)
- puag-haad inhibits the reaction [tert-Butylhydroperoxide results in decreased expression of BCL2L1 protein] (PMID 26102008)
- puag-haad inhibits the reaction [Oxidopamine results in increased activity of CASP3 protein] (PMID 18675900)
- puag-haad inhibits the reaction [tert-Butylhydroperoxide results in decreased expression of CASP3 protein] (PMID 26102008)
- bisindolylmaleimide I inhibits the reaction [puag-haad results in increased expression of CDX2 mRNA] (PMID 28780155)
- bisindolylmaleimide I inhibits the reaction [puag-haad results in increased expression of CDX2 protein] (PMID 28780155)
- bisindolylmaleimide I inhibits the reaction [puag-haad results in increased expression of CLDN1 mRNA] (PMID 28780155)
- 2-methyl-2H-pyrazole-3-carboxylic acid (2-methyl-4-o-tolylazophenyl)amide inhibits the reaction [puag-haad results in increased expression of CYP1A1 protein] (PMID 31004704)
- puag-haad inhibits the reaction [T0901317 results in increased expression of FASN mRNA] (PMID 29702089)
- puag-haad inhibits the reaction [Oxidopamine results in increased phosphorylation of JUN protein] (PMID 18675900)
- 2-(2-amino-3-methoxyphenyl)-4H-1-benzopyran-4-one inhibits the reaction [puag-haad results in increased phosphorylation of MAPK1 protein] (PMID 26102008)
- U 0126 promotes the reaction [puag-haad results in decreased phosphorylation of MAPK1 protein] (PMID 39171862)
- 2-(2-amino-3-methoxyphenyl)-4H-1-benzopyran-4-one inhibits the reaction [puag-haad results in increased phosphorylation of MAPK3 protein] (PMID 26102008)
- bisindolylmaleimide I inhibits the reaction [puag-haad results in increased expression of MAPK3 mRNA] (PMID 28780155)
- U 0126 promotes the reaction [puag-haad results in decreased phosphorylation of MAPK3 protein] (PMID 39171862)
- bisindolylmaleimide I inhibits the reaction [puag-haad results in increased expression of MAPK8 mRNA] (PMID 28780155)
- puag-haad inhibits the reaction [Oxidopamine results in increased phosphorylation of MAPK8 protein] (PMID 18675900)
- puag-haad inhibits the reaction [Oxidopamine results in increased phosphorylation of MAPK9 protein] (PMID 18675900)
- Go 6976 promotes the reaction [puag-haad results in decreased expression of MMP1 protein] (PMID 39171862)
- U 0126 promotes the reaction [puag-haad results in decreased expression of MMP1 protein] (PMID 39171862)
- Hydrolyzable Tannins inhibits the reaction [puag-haad results in increased expression of MUC2 mRNA] (PMID 29935245)
- Hydrolyzable Tannins inhibits the reaction [puag-haad results in increased expression of MUC2 protein] (PMID 29935245)
- 2-(2-amino-3-methoxyphenyl)-4H-1-benzopyran-4-one inhibits the reaction [puag-haad results in increased phosphorylation of NFE2L2 protein] (PMID 26102008)
- puag-haad affects the localization of and results in increased phosphorylation of and results in increased activity of NFE2L2 protein (PMID 26102008)
- Hydrolyzable Tannins inhibits the reaction [puag-haad results in increased expression of NMNAT1 mRNA] (PMID 29935245)
- bisindolylmaleimide I inhibits the reaction [puag-haad results in increased expression of OCLN mRNA] (PMID 28780155)
- bisindolylmaleimide I inhibits the reaction [puag-haad results in increased expression of OCLN protein] (PMID 28780155)
- Go 6976 promotes the reaction [puag-haad results in decreased phosphorylation of PRKCA protein] (PMID 39171862)
- bisindolylmaleimide I inhibits the reaction [puag-haad results in increased expression of PRKCD mRNA] (PMID 28780155)
- bisindolylmaleimide I inhibits the reaction [puag-haad results in increased expression of PRKCE mRNA] (PMID 28780155)
- puag-haad inhibits the reaction [T0901317 results in increased expression of SCD mRNA] (PMID 29702089)
- puag-haad inhibits the reaction [Oxidopamine results in decreased expression of SIRT1 protein] (PMID 18675900)
- Go 6976 promotes the reaction [puag-haad results in decreased expression of SP1 protein] (PMID 39171862)
- U 0126 promotes the reaction [puag-haad results in decreased expression of SP1 protein] (PMID 39171862)
- dorsomorphin inhibits the reaction [puag-haad inhibits the reaction [T0901317 results in increased expression of SREBF1 protein]] (PMID 29702089)
- puag-haad inhibits the reaction [GW 3965 results in increased expression of SREBF1 protein] (PMID 29702089)
- puag-haad inhibits the reaction [T0901317 results in increased expression of SREBF1 protein] (PMID 29702089)
- bisindolylmaleimide I inhibits the reaction [puag-haad results in increased expression of TJP1 mRNA] (PMID 28780155)
- bisindolylmaleimide I inhibits the reaction [puag-haad results in increased expression of TJP1 protein] (PMID 28780155)

Effects on cell and tissue processes:
- puag-haad results in increased activation of protein kinase C activity, in Caco-2 Cells (PMID 28780155)
- Go 6976 promotes the reaction [puag-haad results in decreased cell chemotaxis], in Kidney, Cell Line, Tumor (PMID 39171862)
- MMP1 protein inhibits the reaction [puag-haad results in decreased cell chemotaxis], in Kidney, Cell Line, Tumor (PMID 39171862)
- puag-haad results in decreased cell chemotaxis, in Kidney, Cell Line, Tumor (PMID 39171862)
- U 0126 promotes the reaction [puag-haad results in decreased cell chemotaxis], in Kidney, Cell Line, Tumor (PMID 39171862)
- Go 6976 promotes the reaction [puag-haad results in decreased cell migration], in Kidney, Cell Line, Tumor (PMID 39171862)
- MMP1 protein inhibits the reaction [puag-haad results in decreased cell migration], in Kidney, Cell Line, Tumor (PMID 39171862)
- puag-haad results in decreased cell migration, in Kidney, Cell Line, Tumor (PMID 39171862)
- U 0126 promotes the reaction [puag-haad results in decreased cell migration], in Kidney, Cell Line, Tumor (PMID 39171862)
- puag-haad inhibits the reaction [tert-Butylhydroperoxide affects glutathione metabolic process], in Hep G2 Cells (PMID 26102008)
- puag-haad inhibits the reaction [[tert-Butylhydroperoxide affects glutathione metabolic process] which results in decreased abundance of Glutathione], in Hep G2 Cells (PMID 26102008)
- puag-haad results in increased NADH oxidation, in Colon, Goblet Cells, Cell Line, Tumor (PMID 29935245)
- puag-haad results in increased NAD salvage, in Colon, Goblet Cells, Cell Line, Tumor (PMID 29935245)
- puag-haad inhibits the reaction [15-Hydroxy-11 alpha,9 alpha-(epoxymethano)prosta-5,13-dienoic Acid results in increased platelet aggregation], in Blood Platelets (PMID 35288162)
- puag-haad inhibits the reaction [tert-Butylhydroperoxide results in increased positive regulation of apoptotic process], in Hep G2 Cells (PMID 26102008)
- puag-haad results in increased positive regulation of cell population proliferation, in Colon, Goblet Cells, Cell Line, Tumor (PMID 29935245)
- puag-haad results in increased positive regulation of ERK1 and ERK2 cascade, in Hep G2 Cells (PMID 26102008)
- bisindolylmaleimide I inhibits the reaction [puag-haad results in increased positive regulation of intestinal epithelial structure maintenance], in Caco-2 Cells (PMID 28780155)
- puag-haad results in increased positive regulation of intestinal epithelial structure maintenance, in Caco-2 Cells (PMID 28780155)
- 2-(2-amino-3-methoxyphenyl)-4H-1-benzopyran-4-one inhibits the reaction [puag-haad inhibits the reaction [tert-Butylhydroperoxide results in decreased positive regulation of mitochondrial membrane potential]], in Hep G2 Cells (PMID 26102008)
- puag-haad inhibits the reaction [tert-Butylhydroperoxide results in decreased positive regulation of mitochondrial membrane potential], in Hep G2 Cells (PMID 26102008)
- U 0126 inhibits the reaction [puag-haad inhibits the reaction [tert-Butylhydroperoxide results in decreased positive regulation of mitochondrial membrane potential]], in Hep G2 Cells (PMID 26102008)
- puag-haad inhibits the reaction [tert-Butylhydroperoxide results in increased positive regulation of reactive oxygen species biosynthetic process], in Hep G2 Cells (PMID 26102008)
